EC 4.2.1.20: tryptophan synthase (BRENDA) (part 4 of 7)
Reaction: 1-C-(indol-3-yl)glycerol 3-phosphate = indole + D-glyceraldehyde 3-phosphate

Protein in Escherichia coli: studied in [Crawford 1987, Miles 1987, Yutani 1987, Milton 1986, Drewe 1986, Shannon 1976, Kirschner 1975, Zaffaroni 1974, Miles 1995, Lane 1984, Ahmed 1996, Choi 1995a, Choi 1995b, Anderson 1995, Zhao 1992, Ki Lim 1991, Blond-Elguindi 1990, Jeong 2004a, Kim 2001, Jeong 2003, Zitzewitz 1999, Gualfetti 1999, Rondard 2000, Osborne 2003, Bang 1983]; studied in [Wintrode 2005, Wu 2005, Jeong 2005, Zhao 2011, Dunn 2012, Xu 2013, Xu 2017]; alph-subunit alphaTS [Vadrevu 2003]; trpA (P0A877) [Jeong 2004b, Nishio 2005, Wu 2007]; BL21(DE3) [Vadrevu 2008]; trpB (P0A879) [Nishio 2010, Murciano-Calles 2016]; trpA (P0A877) (alpha-chain) [Axe 2015]
Reaction and mechanism in Escherichia coli: L-serine + 1-C-(indol-3-yl)glycerol 3-phosphate = L-tryptophan + D-glyceraldehyde 3-phosphate + H2O (mechanism) [Miles 1995]; L-serine + 1-C-(indol-3-yl)glycerol 3-phosphate = L-tryptophan + D-glyceraldehyde 3-phosphate + H2O (also catalyses the conversion of serine and indole into tryptophan and water, and of indoleglycerol phosphate into indole and glyceraldehyde phosphate (the latter reaction was listed formerly as EC 4.2.1.8)) [Jeong 2004a, Kim 2001, Jeong 2003, Zitzewitz 1999, Gualfetti 1999, Osborne 2003, Vadrevu 2003]; L-serine + 1-C-(indol-3-yl)glycerol 3-phosphate = L-tryptophan + D-glyceraldehyde 3-phosphate + H2O (also catalyses the conversion of serine and indole into tryptophan and water, and of indoleglycerol phosphate into indole and glyceraldehyde phosphate (the latter reaction was listed formerly as EC 4.2.1.8), allostery and substrate channeling) [Rondard 2000]
Natural substrates and products in Escherichia coli: L-serine + 1-C-(indol-3-yl)glycerol 3-phosphate -> L-tryptophan + D-glyceraldehyde 3-phosphate + H2O (the tryptophan synthase alpha2beta2 bi-enzyme complex catalyzes the last two steps in the synthesis of L-tryptophan (L-Trp). The alpha-subunit catalyzes cleavage of 3-indole-D-glycerol 3'-phosphate to give indole and D-glyceraldehyde 3'-phosphate. Indole is then transferred from the alpha-subunit to the beta-subunit where it reacts with L-Ser in a pyridoxal 5'-phosphate-dependent reaction to give L-Trp and a water molecule) [Dunn 2012]
Substrates and products in Escherichia coli: 1-(indol-3-yl)glycerol 3-phosphate + L-serine -> L-tryptophan + D-glyceraldehyde 3-phosphate + H2O (catalyzed by alpha2beta2 holoenzyme) [Miles 1987]; 2-amino-3-butenoic acid -> 2-oxobutyric acid + NH3 (vinylglycine) [Miles 1987]; 2-mercaptoethanol + L-serine + pyridoxal phosphate -> S-pyruvylmercaptoethanol + pyridoxamine phosphate + H2O [Miles 1987]; indole + L-serine -> L-tryptophan + H2O (catalyzed by beta2 subunit) [Miles 1987, Shannon 1976]; indole + L-serine -> L-tryptophan + H2O (OH of Ser can be replaced by SCH3, OCH3 and Cl, but not by indole, indole can be replaced by CH3SH, CH2OHCH2SH, thiobenzyl alcohol, 1-propanethiol, 1-butanethiol, selenols, 6-azidoindole) [Miles 1987]; indole-3-glycerol phosphate -> indole + D-glyceraldehyde 3-phosphate (catalyzed by alpha-subunit) [Miles 1987]; L-serine -> pyruvate + NH3 (catalyzed by beta2-subunit) [Miles 1987]; L-serine -> pyruvate + NH3 (OH of Ser can be replaced by SCH3, OCH3 and Cl, but not by indole) [Miles 1987]; 1-(indol-3-yl)glycerol 3-phosphate + L-serine -> L-tryptophan + D-glyceraldehyde 3-phosphate + H2O [Drewe 1986, Miles 1995, Lane 1984]; indole + L-serine -> L-tryptophan + H2O [Kirschner 1975, Zaffaroni 1974, Miles 1995, Lane 1984, Ahmed 1996]; indole-3-glycerol phosphate -> indole + D-glyceraldehyde 3-phosphate [Kirschner 1975, Lane 1984]; indole + D-glyceraldehyde 3-phosphate -> indole-3-glycerol phosphate (r; product: r) [Miles 1995]; indole-3-glycerol phosphate -> indole + D-glyceraldehyde 3-phosphate (r; product: r) [Miles 1995]; L-serine -> pyruvate + NH3 [Ahmed 1996]; 1-(indol-3-yl)glycerol 3-phosphate -> D-glyceraldehyde 3-phosphate + indole (alpha-subunit of the bienzyme complex, alpha-reaction; product: channeling of indole to the beta-subunit active site) [Jeong 2004a]; L-serine + indole -> L-tryptophan + H2O (beta-subunit of the bienzyme complex, beta-reaction) [Jeong 2004a, Kim 2001, Jeong 2003, Zitzewitz 1999, Gualfetti 1999, Rondard 2000, Osborne 2003]; 1-(indol-3-yl)glycerol 3-phosphate -> D-glyceraldehyde 3-phosphate + indole (alpha-subunit of the bienzyme complex, alpha-reaction) [Kim 2001, Jeong 2003, Zitzewitz 1999, Gualfetti 1999, Rondard 2000, Osborne 2003]; allostery and substrate channeling [Rondard 2000]; enzyme switches between open inactive conformation and closed active conformation, overview [Osborne 2003]; 1-(indol-3-yl)glycerol 3-phosphate + L-serine -> L-tryptophan + D-glyceraldehyde 3-phosphate [Vadrevu 2003]; L-serine + indole -> L-tryptophan + H2O [Bang 1983, Wu 2007, Zhao 2011, Murciano-Calles 2016]
Substrates and products in Escherichia coli: L-serine + thiophenol -> (S)-phenyl-L-cysteine + H2O [Xu 2013]; L-serine + 2-methylindole -> L-2-methyltryptophan + H2O [Xu 2017]; D-glyceraldehyde 3-phosphate + indole -> 1-(indol-3-yl)glycerol 3-phosphate [Axe 2015]
Cofactors in Escherichia coli: pyridoxal 5'-phosphate (2 mol bound per mol of beta2 subunit) [Miles 1987]; pyridoxal 5'-phosphate [Miles 1995, Rondard 2000, Osborne 2003, Bang 1983, Wu 2007]; pyridoxal 5'-phosphate (spectroscopic properties) [Ahmed 1996]; the alpha-subunit contains no prosthetic group [Jeong 2004a]; pyridoxal 5'-phosphate (crystal structures of apo-beta2 and holo-beta2 from Escherichia coli is determined at 3.0 and 2.9 A resolutions. The apo-type and holo-type molecule retain a dimeric form in solution. The subunit structures of both the apo-beta2 and the holo-beta2 forms consist of two domains, (N domain, C domain). The pyridoxal 5'-phosphate-bound holo-form has multiple interactions between the two domains and a long loop (residues 260-310), which are missing in the apo-form) [Nishio 2010]; pyridoxal 5'-phosphate (dependent on) [Dunn 2012]
Metals and ions in Escherichia coli: the enzyme shows high tolerance to ammonium chloride from hair acid hydrolysis industries waste water, and shows no inhibition by ammonium chloride up to 75 mg/ml [Zhao 2011]
Activators (+) in Escherichia coli: Tween-80 (activates at 0.04%) [Zhao 2011]; Triton X-100 (Trion X-100 leads to the emergence of the highest relative activity at 0.02% (v/v)) [Xu 2013]
Inhibitors (-) in Escherichia coli: 6-azido-L-tryptophan [Miles 1987]; trans-L-2-amino-4-methoxy-3-butenoic acid [Miles 1987]; indolebutanol phosphate (competitive in the catalysis of indoleglycerol phosphate cleavage, Ki: 0.0011 mM) [Kirschner 1975]; indoleethanol phosphate (competitive in the catalysis of indoleglycerol phosphate cleavage, Ki: 0.05 mM) [Kirschner 1975]; indolepropanol phosphate (competitive in the catalysis of indoleglycerol phosphate cleavage, Ki: 0.004 mM) [Kirschner 1975]
Ki in Escherichia coli: 0.0011 mM for indolebutanol phosphate (competitive in the catalysis of indoleglycerol phosphate cleavage) [Kirschner 1975]; 0.004 mM for indolepropanol phosphate (competitive in the catalysis of indoleglycerol phosphate cleavage) [Kirschner 1975]; 0.05 mM for indoleethanol phosphate (competitive in the catalysis of indoleglycerol phosphate cleavage) [Kirschner 1975]
KM in Escherichia coli: dissociation constants of the beta-subunit combined with the different subunits of wild-type and mutants [Kim 2001]; 0.018 mM for indole (mutant M149T/N171D, pH 8.0, 37°C) [Murciano-Calles 2016]; 0.019 mM for indole (wild-type, pH 8.0, 37°C) [Murciano-Calles 2016]; 0.78 mM for indole (alpha-subunit, mutant T183V/A185G, pH 7.6, 25°C) [Axe 2015]; 0.8 mM for indole (alpha-subunit, mutant T183V/A158G, pH 7.6, 25°C) [Axe 2015]; 0.84 mM for indole (alpha-subunit, mutant T183V/A67G, pH 7.6, 25°C) [Axe 2015]; 0.926 mM for indole (wild-type, pH 7.6, 25°C) [Axe 2015]; 1.1 mM for indole (alpha-subunit, mutant T183V, pH 7.6, 25°C) [Axe 2015]; 1.5-2 mM for indole (alpha-subunit, mutant T183V/A180G, pH 7.6, 25°C) [Axe 2015]; 1.7 mM for indole (alpha-subunit, mutant T183V/A71G, pH 7.6, 25°C) [Axe 2015]; 1.84 mM for indole (alpha-subunit, mutant A71G, pH 7.6, 25°C) [Axe 2015]; 3.35 mM for indole (alpha-subunit, mutant T183V/A59G, pH 7.6, 25°C) [Axe 2015]
kcat in Escherichia coli: 0.16 s-1 for indole (wild-type, pH 8.0, 37°C) [Murciano-Calles 2016]; 0.34 s-1 for indole (mutant M149T/N171D, pH 8.0, 37°C) [Murciano-Calles 2016]; 0.003 s-1 for indole (alpha-subunit, mutant T183V/A71G, pH 7.6, 25°C) [Axe 2015]; 0.007 s-1 for indole (alpha-subunit, mutant T183V, pH 7.6, 25°C) [Axe 2015]; 0.007 s-1 for indole (alpha-subunit, mutant T183V/A158G, pH 7.6, 25°C) [Axe 2015]; 0.007 s-1 for indole (alpha-subunit, mutant T183V/A180G, pH 7.6, 25°C) [Axe 2015]; 0.007 s-1 for indole (alpha-subunit, mutant T183V/A185G, pH 7.6, 25°C) [Axe 2015]; 0.01 s-1 for indole (alpha-subunit, mutant T183V/A59G, pH 7.6, 25°C) [Axe 2015]; 0.011 s-1 for indole (alpha-subunit, mutant T183V/A67G, pH 7.6, 25°C) [Axe 2015]; 0.02 s-1 for indole (alpha-subunit, mutant A71G, pH 7.6, 25°C) [Axe 2015]; 0.095 s-1 for indole (alpha-subunit, wild-type, pH 7.6, 25°C) [Axe 2015]
kcat/KM in Escherichia coli: 8 mM-1 s-1 for indole (wild-type, pH 8.0, 37°C) [Murciano-Calles 2016]; 19 mM-1 s-1 for indole (mutant M149T/N171D, pH 8.0, 37°C) [Murciano-Calles 2016]; 0.00176 mM-1 s-1 for indole (alpha-subunit, mutant T183V/A71G, pH 7.6, 25°C) [Axe 2015]; 0.00299 mM-1 s-1 for indole (alpha-subunit, mutant T183V/A59G, pH 7.6, 25°C) [Axe 2015]; 0.00461 mM-1 s-1 for indole (alpha-subunit, mutant T183V/A180G, pH 7.6, 25°C) [Axe 2015]; 0.00636 mM-1 s-1 for indole (alpha-subunit, mutant T183V, pH 7.6, 25°C) [Axe 2015]; 0.00871 mM-1 s-1 for indole (alpha-subunit, mutant T183V/A158G, pH 7.6, 25°C) [Axe 2015]; 0.00895 mM-1 s-1 for indole (alpha-subunit, mutant T183V/A185G, pH 7.6, 25°C) [Axe 2015]; 0.0109 mM-1 s-1 for indole (alpha-subunit, mutant A71G, pH 7.6, 25°C) [Axe 2015]; 0.0131 mM-1 s-1 for indole (alpha-subunit, mutant T183V/A67G, pH 7.6, 25°C) [Axe 2015]; 0.103 mM-1 s-1 for indole (wild-type, pH 7.6, 25°C) [Axe 2015]
Specific activity in Escherichia coli: 125 µmol/min/mg (indole-3-glycerol phosphate + L-serine) [Miles 1987]; 85 µmol/min/mg (indole + L-Ser) [Shannon 1976]; 275 µmol/min/mg (indole + L-Ser) [Kirschner 1975]; 0.608 µmol/min/mg [Zaffaroni 1974]; activity of the beta-subunit combined with the different alpha-subunit monomers and dimers of wild-type and mutants [Kim 2001]; 1524 µmol/min/mg (wild-type enzyme in presence of alpha-subunit) [Rondard 2000]
Variants in Escherichia coli: E49X (effect of amino acid substitution at E49 of alpha-subunit on stability) [Yutani 1987]; G281R (reduced activity and weak association with alpha subunit) [Miles 1995]; P132A (increase of activity of the alpha2beta2 complex) [Miles 1995]; P132G (increase of activity of the alpha2beta2 complex) [Miles 1995]; P57A (increase of activity of the alpha2beta2 complex) [Miles 1995]; F139W (replacement of Phe with Trp does not alter the stability to urea) [Choi 1995a]; F258W (replacement of Phe with Trp does not alter the stability to urea) [Choi 1995a]; F139W kinetics of unfolding of alpha subunit [Choi 1995b]; F258W kinetics of unfolding of alpha subunit [Choi 1995b]; C170F (beta subunit, indole is channelled from the alpha site to the beta site in the physiologically relevant alphabeta reaction) [Anderson 1995]; G281R beta2 subunit, shift of pH-optimum from 7.5 to 9.8, mutant stimulated by NH4+ [Zhao 1992]; enzymatic properties of 93 mutants of the alpha subunit [Ki Lim 1991]; F139W (oligonucleotide-directed mutagenesis, recombinant alpha-subunit mutant, forms monomers) [Kim 2001]; T24A/F139W (oligonucleotide-directed mutagenesis, recombinant alpha-subunit mutant, forms dimers) [Kim 2001]; T24K/F139W (oligonucleotide-directed mutagenesis, recombinant alpha-subunit mutant, forms dimers) [Kim 2001]; T24L/F139W (oligonucleotide-directed mutagenesis, recombinant alpha-subunit mutant, forms monomers) [Kim 2001]; T24M/F139W (oligonucleotide-directed mutagenesis, recombinant alpha-subunit mutant, forms monomers) [Kim 2001]; T24S/F139W (oligonucleotide-directed mutagenesis, recombinant alpha-subunit mutant, forms dimers) [Kim 2001]; Y173F (oligonucleotide-directed mutagenesis, gene trpA, alpha-subunit residue exchange, altered fluorescence and folding properties) [Jeong 2003]; Y175F (oligonucleotide-directed mutagenesis, gene trpA, alpha-subunit residue exchange, altered fluorescence and folding properties) [Jeong 2003]; F280A (beta-subunit dimers, unaltered activity compared to the wild-type enzyme) [Rondard 2000]; F280G (beta-subunit dimers, 72% reduced activity compared to the wild-type enzyme) [Rondard 2000]; F280P (beta-subunit dimers, 94% reduced activity compared to the wild-type enzyme) [Rondard 2000]; G281A (beta-subunit dimers, 46% reduced activity compared to the wild-type enzyme) [Rondard 2000]; H273A (beta-subunit dimers, 2fold increased activity compared to the wild-type enzyme) [Rondard 2000]; I278A (beta-subunit dimers, 70% reduced activity compared to the wild-type enzyme) [Rondard 2000]
Variants in Escherichia coli: I278A/K283A (beta-subunit dimers, 92% reduced activity compared to the wild-type enzyme) [Rondard 2000]; I278V (beta-subunit dimers, 7% reduced activity compared to the wild-type enzyme) [Rondard 2000]; I278V/K283A (beta-subunit dimers, 35% reduced activity compared to the wild-type enzyme) [Rondard 2000]; K283A (beta-subunit dimers, 41% reduced activity compared to the wild-type enzyme) [Rondard 2000]; M282A (beta-subunit dimers, 61% reduced activity compared to the wild-type enzyme) [Rondard 2000]; M282P (beta-subunit dimers, inactive mutant) [Rondard 2000]; R275A (beta-subunit dimers, 37% reduced activity compared to the wild-type enzyme) [Rondard 2000]; V276A (beta-subunit dimers, 46% reduced activity compared to the wild-type enzyme) [Rondard 2000]; V276A/K283A (beta-subunit dimers, 48% reduced activity compared to the wild-type enzyme) [Rondard 2000]; Y279A (beta-subunit dimers, 50% reduced activity compared to the wild-type enzyme) [Rondard 2000]; Y279F (beta-subunit dimers, 33% reduced activity compared to the wild-type enzyme) [Rondard 2000]; Y279L (beta-subunit dimers, 48% reduced activity compared to the wild-type enzyme) [Rondard 2000]; Y279P (beta-subunit dimers, 46% reduced activity compared to the wild-type enzyme) [Rondard 2000]; D305A (mutation of a beta-subunit residue, no active site residue, altered subunit interaction) [Osborne 2003]; E109D (mutation of a beta-subunit active site residue, reduced reach and conformational freedom of the carboxylate functionality, accumulation of indole at the beta-site) [Osborne 2003]; K87T (mutation of a beta-subunit active site residue, inactive mutant, which can form an external aldimine, but cannot form an alpha-aminoacrylate intermediate) [Osborne 2003]; P38L/Y173F (P28L substitution induces the exposure of hydrophobic amino acids and decreases the secondary structure that causes the aggregation. The Y173E mutation suppresses to transfer a signal from the alpha-subunit core to the alpha-subunit surface involved in interactions with the beta-subunit and increases structural stability) [Jeong 2004b]; P28L/Y173F (wild-type crystals belonged to the monoclinic space group C2 (a = 155.64 A, b = 44.54 A, c =71.53 A and beta = 96.39°) and the P28L/Y173F crystals to the monoclinic space group P 2(1) (a = 71.09 A, b = 52.70 A, c = 71.52 A, and beta = 91.49°). The asymmetric unit of both structures contains two molecules of tryptophan synthase alpha-subunit) [Jeong 2005]; I37A (mutant lacks the hundreds of milliseconds unfolding reaction under strongly refolding conditions) [Wu 2007]
Variants in Escherichia coli: I41A (mutant lacks the hundreds of milliseconds unfolding reaction under strongly refolding conditions) [Wu 2007]; I95A (mutant lacks the hundreds of milliseconds unfolding reaction under strongly refolding conditions) [Wu 2007]; I97A (mutant lacks the hundreds of milliseconds unfolding reaction under strongly refolding conditions) [Wu 2007]; L25A (mutant lacks the hundreds of milliseconds unfolding reaction under strongly refolding conditions) [Wu 2007]; L48A (mutant lacks the hundreds of milliseconds unfolding reaction under strongly refolding conditions) [Wu 2007]; L50A (mutant lacks the hundreds of milliseconds unfolding reaction under strongly refolding conditions) [Wu 2007]; L85A (mutant lacks the hundreds of milliseconds unfolding reaction under strongly refolding conditions) [Wu 2007]; L99A (mutant lacks the hundreds of milliseconds unfolding reaction under strongly refolding conditions) [Wu 2007]; V23A (mutant lacks the hundreds of milliseconds unfolding reaction under strongly refolding conditions) [Wu 2007]; hydrogen-to-deuterium exchange in alpha-tryptophan synthase [Vadrevu 2008]; M149T/N171D (2fold increase in catalytic efficiency) [Murciano-Calles 2016]; A71G (mutation in alpha-subunit, about 10fold decrease in kcat/Km value compared to wild-type alpha subunit) [Axe 2015]; T183V (substitution decreases catalytic efficiency of the alpha-subunit in the absence of the beta subunit, leading to local changes in the structural dynamics of the beta2alpha2 and beta6alpha6 loops) [Axe 2015]; T183V/A158G (mutation in alpha-subunit, about 12fold decrease in kcat/Km value compared to wild-type alpha subunit) [Axe 2015]; T183V/A180G (mutation in alpha-subunit, about 20fold decrease in kcat/Km value compared to wild-type alpha subunit) [Axe 2015]; T183V/A185G (mutation in alpha-subunit, about 12fold decrease in kcat/Km value compared to wild-type alpha subunit) [Axe 2015]; T183V/A59G (mutation in alpha-subunit, about 50fold decrease in kcat/Km value compared to wild-type alpha subunit) [Axe 2015]; T183V/A67G (mutation in alpha-subunit, about 30fold decrease in kcat/Km value compared to wild-type alpha subunit) [Axe 2015]; T183V/A71G (mutation in alpha-subunit, about 8fold decrease in kcat/Km value compared to wild-type alpha subunit) [Axe 2015]
Subunits in Escherichia coli: sequence alignment of alpha-subunit [Crawford 1987]; activities of alpha and beta subunits are coordinated by allosteric interactions [Miles 1995]; kinetics of assembly of subunits [Lane 1984]; the alpha-subunit contains no disulfide bond, conformational stabilization mechanism [Jeong 2004a]; tetramer (alpha2beta2 enzyme complex) [Jeong 2004a, Kim 2001, Vadrevu 2003]; dimer formation seems to be associated with the formation of protein aggregates in vivo [Kim 2001]; molecular dissection of the alpha-subunit [Zitzewitz 1999]; the alpha-subunit is a TIM barrel protein, structure analysis [Gualfetti 1999]; structural analysis, wild-type and mutant beta-subunit dimers, hairpin loop in the beta-subunit, overview [Rondard 2000]; tetramer (alpha2beta2 complex) [Rondard 2000]; NMR measurement and determination of wild-type and mutant enzyme structures, complexed with L-tryptophane, in presence or absence of allosteric ligands, such as Na+, NH4+, Cs+, and DL_alpha-glycerol 3-phosphate, overview [Osborne 2003]; monomer (1 * 29000, alpha-subunit, SDS-PAGE) [Vadrevu 2003]; determination of secondary structure of the isolated alpha-subunit by NMR measurements, the alpha-subunit is a 29 kDa TIM barrel protein, tertiary interactions, overview [Vadrevu 2003]; (betaalpha)8 TIM barrel protein [Vadrevu 2008]; homodimer (crystal structure) [Nishio 2010]; heterotetramer [Dunn 2012]
Molecular weight in Escherichia coli: determination of Stoke's radii of native, stable intermediates and unfolded conformers of the purified recombinant alpha-subunit dependent on urea concentrations [Gualfetti 1999]; 29000 Da (1 * 29000, alpha-subunit, SDS-PAGE) [Vadrevu 2003]
pH optimum in Escherichia coli: 9 [Zaffaroni 1974, Xu 2013]; 7.8 (assay at) [Rondard 2000]; 8 (recombinant enzyme) [Zhao 2011]
pH range in Escherichia coli: 8-9 [Bang 1983]
Temperature optimum in Escherichia coli: 25 °C (assay at) [Rondard 2000]; 40 °C [Bang 1983, Xu 2013]; 40 °C (recombinant enzyme) [Zhao 2011]
Thermal stability in Escherichia coli: effect of amino acid substitution at E49 of alpha-subunit on stability [Yutani 1987]; 37 °C (30 min, 20% loss of activity) [Zaffaroni 1974]; pyridoxal 5'-phosphate stabilizes against thermal inactivation, Schiff-base forming amino acids destabilize holo beta subunit [Miles 1995]; denaturation temperatures of alpha subunit [Miles 1995]; thermodynamic stability of alpha-subunit and N-terminal part of the alpha-subunit during folding and unfolding [Zitzewitz 1999]; thermodynamic stability and kinetic [Gualfetti 1999]
Stability in Escherichia coli: pyridoxal 5'-phosphate strongly stabilizes beta2 subunit [Miles 1995]; urea-induced equilibrium unfolding reaction [Wu 2005]
Storage in Escherichia coli: 0°C, in cellulose triacetate, 6 months [Zaffaroni 1974]
Crystal structure in Escherichia coli: 10 mg/ml purified recombinant alpha-subunit, hanging drop vapour diffusion method, 298K, equal volume, 0.001 ml, of protein solution and reservoir solution are mixed and placed over 0.5 ml reservoir solution, precipitant solution: 0.5 M ammonium sulfate, 0.1 M trisodium citrate dihydrate, 1.0 M lithium sulfate monohydrate, pH 5.6, first crystals after 7-10 days, maximal size within 2 weeks, X-ray diffraction structure determination and analysis at 2.8 A resolution [Jeong 2004a]; crystal structures of wild-type and mutant P38L/Y173F alpha-subunit, 2.8 A and 1.8 A resolution, hanging-drop vapour diffusion method [Jeong 2004b]; hanging drop vapour diffusion method. Crystal structure of the tryptophan synthase alpha-subunit determined at 2.3 A resolution. Structure of tryptophan synthase alpha-subunit from Escherichia coli is compared to structure of alpha2beta2 complex from Salmonella typhimurium [Nishio 2005]; wild-type and P28L/Y173F double mutant alpha-subunits are crystallized at 25°C by the hanging-drop vapor-diffusion method. X-ray diffraction data are collected to 2.5 A resolution from the wild-type crystals and to 1.8 A from the crystals of the double mutant. The wild-type crystals belonged to the monoclinic space group C2 (a = 155.64 A, b = 44.54 A, c = 71.53 A and beta = 96.39°) and the P28L/Y173F crystals to the monoclinic space group P 2(1) (a = 71.09 A, b = 52.70 A, c = 71.52 A, and beta = 91.49°). The asymmetric unit of both structures contains two molecules of tryptophan synthase alpha-subunit [Jeong 2005]; crystal structures of apo-beta2 and holo-beta2 from Escherichia coli is determined at 3.0 and 2.9 A resolutions. The apo-type and holo-type molecule retain a dimeric form in solution. The subunit structures of both the apo-beta2 and the holo-beta2 forms consist of two domains, (N domain, C domain). The pyridoxal 5-phosphate-bound holo-form has multiple interactions between the two domains and a long loop (residues 260-310), which are missing in the apo-form [Nishio 2010]
Cloning in Escherichia coli: alpha-subunit [Milton 1986]; overexpression of the alpha-subunit in strain RB797 [Jeong 2004a]; expression of wild-type and mutant F139W, T24M/F139W, and T24L/F139W alpha-subunits as monomers, expression of mutant T24A/F139W, T24S/F139W and T24K/F139W alpha-subunits as soluble dimers in strain RB797 [Kim 2001]; DNA and amino acid sequence determination of the alpha-subunit of the enzyme, overexpression of the alpha-subunit and the larger N-terminal part of the alpha-subunit, amino acid residues 1-188, in inclusion bodies [Zitzewitz 1999]; expression of the alpha-subunit in strain BL21(DE3) as soluble and insoluble protein [Vadrevu 2003]; wild-type and P28L/Y173F double mutant alpha-subunits are overexpressed in Escherichia coli [Jeong 2005]; expression in Escherichia coli strain BL21(DE3) [Zhao 2011]; expressed in Escherichia coli BL21(DE3) cells [Xu 2013]; expression in Escherichia coli [Xu 2017, Axe 2015]
Purification in Escherichia coli: alpha2beta2 holoenzyme, beta2 holoenzyme, beta2 apoenzyme, alpha subunit [Miles 1987]; beta2 subunit [Shannon 1976]; alpha subunit [Kirschner 1975]; recombinant alpha-subunit [Jeong 2004a]; recombinant alpha-subunits of wild-type and mutant enzymes [Kim 2001]; recombinant alpha-subunit and N-terminal part of the alpha-subunit of the enzyme, to over 95% purity [Zitzewitz 1999]; soluble and refolded, solubilized recombinant alpha-subunit from expression in strain BL21(DE3) [Vadrevu 2003]
Renaturation in Escherichia coli: denaturation of recombinant wild-type and mutant alpha-subunit monomers and dimers with urea, refolding of all forms as monomers [Kim 2001]; unfolding and refolding of wild-type and mutant alpha-subunits using urea, comparison of the folding process differences, thermodynamic parameters [Jeong 2003]; cooperative unfolding and 2-phase refolding mechanism and kinetics of the alpha-subunit and the N-terminas of the alpha-subunit alone, denaturing by urea at 25°C [Zitzewitz 1999]; insoluble rcombinant alpha-subunit, expressed in strain BL212(DE3), is denatured by 6 M urea, refolding [Vadrevu 2003]; the refolding of urea-denatured alpha-subunit of tryptophan synthase from Escherichia coli is monitored by pulse-quench hydrogen exchange mass spectrometry. An intermediate builds up rapidly and decays slowly over the first 100 seconds of folding, obligatory nature of the intermediate, the latter stages of the folding reaction of alpha-subunit of tryptophan synthase are under thermodynamic control [Wintrode 2005]; urea-induced equilibrium unfolding reaction [Wu 2005]
Application in Escherichia coli: synthesis (Recycling of hair by acid hydrolysis has enormous economic importance. Enzymatic synthesis of L-tryptophan from hair acid hydrolysis industries wastewater with tryptophan synthase. The L-serine conversion rate reaches 95.1% with a final L-tryptophan concentration of 33.2 g/l) [Zhao 2011]; synthesis (synthesis of L-2-methyltryptophan L-serine and 2-methylindole by recombinant Escherichia coli with tryptophan synthase activity. Under the optimal conditions including 100 mmol/l L-serine, 100 mmol/l 2-methylindole, 1 g tryptophan synthase cells, 0.1mmol/l Ca2+, 50 ml reaction volume, 37ΒΊC, pH 8.0, the bioconversion rate of L-2-methyltryptophan reaches 93% after 6 h) [Xu 2017]
Names used in Escherichia coli: alphaTS (alpha-subunit) [Jeong 2004a]; alphaTS [Kim 2001, Jeong 2003, Zitzewitz 1999, Gualfetti 1999, Vadrevu 2003, Wu 2007]; TSase [Rondard 2000, Zhao 2011, Xu 2013]; tryptophan synthase [Vadrevu 2008, Nishio 2010]; trpB [Murciano-Calles 2016]

References:
[Crawford 1987] Crawford, I.P.; Niermann, T.; Kirschner, K. Prediction of secondary structure by evolutionary comparison: application to the alpha-subunit of tryptophan synthase (1987), Proteins Struct. Funct. Genet., 2, 118-129.
[Miles 1987] Miles, E.W.; Bauerle, R.; Ahmed S.A. Tryptophan synthase from Escherichia coli and Salmonella thyphimurium (1987), Methods Enzymol., 142, 398-414.
[Yutani 1987] Yutani, K.; Ogasahara, K.; Tsujita, T.; Sugino, Y. Dependence of conformational stability on hydrophobicity of the amino acid residue in a series of variant proteins substituted at a unique position of tryptophan synthase alpha subunit (1987), Proc. Natl. Acad. Sci. USA, 84, 4441-4444.
[Milton 1986] Milton, D.L.; Napier, M.L.; Myers, R.M.; Hardman, J.K. In vitro mutagensis and overexpression of the Escherichia coli trpA gene and the partial characterization of the resultant tryptophan synthase mutant alpha-subunits (1986), J. Biol. Chem., 261, 16604-16615.
[Drewe 1986] Drewe, W.F.; Dunn, M.F. Characterization of the reaction of L-serine and indole with Escherichia coli tryptophan synthase via rapid-scanning ultraviolet-visible spectroscopy (1986), Biochemistry, 25, 2494-2501.
[Shannon 1976] Shannon, L.M.; Mills, S.E. Purification and immunoadsorbtion chromatography of the normal and a mutant form of the B2 subunit of Escherichia coli tryptophan synthase (1976), Eur. J. Biochem., 63, 563-568.
[Kirschner 1975] Kirschner, K.; Wiskocil, R.L.; Foehn, M.; Rezeau, L. The tryptophan synthase from Escherichia coli. An improved purification procedure for the alpha-subunit and binding studies with substrate analogues (1975), Eur. J. Biochem., 60, 513-523.
[Zaffaroni 1974] Zaffaroni, P.; Vitobello, V.; Cecere, F.; Giacomozzi, E.; Morisi, F. Synthesis of L-tryptophan from indole and DL-serine by tryptophan synthetase entrapped in fibres 1. Preparation and properties of free and entrapped enzyme (1974), Agric. Biol. Chem., 38, 1335-1342.
[Miles 1995] Miles, E.W. Tryptophan synthase, structure, function, and protein engineering (1995), Subcell. Biochem., 24, 207-254.
[Lane 1984] Lane, A.N.; Paul, C.H.; Kirschner, K. The mechanism of self-assembly of the multi-enzyme complex tryptophan synthase from Escherichia coli (1984), EMBO J., 3, 279-287.
[Ahmed 1996] Ahmed, S.A.; McPhie, P.; Miles, E.W. A thermally induced reversible conformational transition of the tryptophan synthase beta2 subunit probed by the spectroscopic properties of pyridoxal phosphate and by enzymatic activity (1996), J. Biol. Chem., 271, 8612-8617.
[Choi 1995a] Choi, S.G.; O'Donnell, S.E.; Sarken, K.D.; Hardmann, J.K. Tryptophan-containing alpha-subunits of the Escherichia coli tryptophan synthase. Enzymatic and urea stability properties (1995), J. Biol. Chem., 270, 17712-17715.
[Choi 1995b] Choi, S.G.; Hardmann, J.K. Unfolding properties of tryptophan-containing alpha-subunits of the Escherichia coli tryptophan synthase (1995), J. Biol. Chem., 270, 28177-28182.
[Anderson 1995] Anderson, K.S.; Kim, A.Y.; Quillen, J.M.; Sayers, E.; Yang, X.J.; Miles, E.W. Kinetic characterization of channel impaired mutants of tryptophan synthase (1995), J. Biol. Chem., 270, 29936-29944.
[Zhao 1992] Zhao, G.P.; Somerville, R.L. Genetic and biochemical characterization of the trpB8 mutation of Escherichia coli tryptophan synthase. An amino acid switch at the sharp turn of the trypsin-sensitive hinge region diminishes substrate binding and alters solubility (1992), J. Biol. Chem., 267, 526-541.
[Ki Lim 1991] Ki Lim, W.; Sarkar, S.K.; Hardman, J.K. Enzymatic properties of mutant Escherichia coli tryptophan synthase alpha-subunits (1991), J. Biol. Chem., 266, 20205-20212.
[Blond-Elguindi 1990] Blond-Elguindi, S.; Goldberg, M.E. Kinetic characterization of early immunoreactive intermediates during the refolding of guanidine-unfolded Escherichia coli tryptophan synthase beta2 subunits (1990), Biochemistry, 29, 2409-2417.
[Jeong 2004a] Jeong, M.S.; Jeong, J.K.; Park, K.S.; Kim, H.T.; Lee, K.M.; Lim, W.K.; Jang, S.B. Crystallization and preliminary X-ray analysis of tryptophan synthase alpha-subunits from Escherichia coli (2004), Acta Crystallogr. Sect. D, 60, 132-134.
[Kim 2001] Kim, J.W.; Kim, E.Y.; Park, H.H.; Jung, J.E.; Kim, H.D.; Shin, H.J.; Lim, W.K. Homodimers of mutant tryptophan synthase alpha-subunits in Escherichia coli (2001), Biochem. Biophys. Res. Commun., 289, 568-572.
[Jeong 2003] Jeong, J.K.; Shin, H.J.; Kim, J.W.; Lee, C.H.; Kim, H.D.; Lim, W.K. Fluorescence and folding properties of Tyr mutant tryptophan synthase alpha-subunits from Escherichia coli (2003), Biochem. Biophys. Res. Commun., 300, 29-35.
[Zitzewitz 1999] Zitzewitz, J.A.; Matthews, C.R. Molecular dissection of the folding mechanism of the alpha subunit of tryptophan synthase: an amino-terminal autonomous folding unit controls several rate-limiting steps in the folding of a single domain protein (1999), Biochemistry, 38, 10205-10214.
[Gualfetti 1999] Gualfetti, P.J.; Iwakura, M.; Lee, J.C.; Kihara, H.; Bilsel, O.; Zitzewitz, J.A.; Matthews, C.R. Apparent radii of the native, stable intermediates and unfolded conformers of the alpha-subunit of tryptophan synthase from E. coli, a TIM barrel protein (1999), Biochemistry, 38, 13367-13378.
[Rondard 2000] Rondard, P.; Bedouelle, H. Mutational scanning of a hairpin loop in the tryptophan synthase beta-subunit implicated in allostery and substrate channeling (2000), Biol. Chem., 381, 1185-1193.
[Osborne 2003] Osborne, A.; Teng, Q.; Miles, E.W.; Phillips, R.S. Detection of Open and Closed Conformations of Tryptophan Synthase by 15N-Heteronuclear Single-Quantum Coherence Nuclear Magnetic Resonance of Bound 1-15N-L-Tryptophan (2003), J. Biol. Chem., 278, 44083-44090.
[Vadrevu 2003] Vadrevu, R.; Falzone, C.J.; Matthews, C.R. Partial NMR assignments and secondary structure mapping of the isolated alpha subunit of Escherichia coli tryptophan synthase, a 29-kD TIM barrel protein (2003), Protein Sci., 12, 185-191.
[Bang 1983] Bang, W.; Lang, S.; Sahm, H.; Wagner, F. Production of L-tryptophan by Escherichia coli cells (1983), Biotechnol. Bioeng., 25, 999-1011.
[Jeong 2004b] Jeong, M.S.; Jeong, J.K.; Lim, W.K.; Jang, S.B. Structures of wild-type and P28L/Y173F tryptophan synthase alpha-subunits from Escherichia coli (2004), Biochem. Biophys. Res. Commun., 323, 1257-1264.
[Nishio 2005] Nishio, K.; Morimoto, Y.; Ishizuka, M.; Ogasahara, K.; Tsukihara, T.; Yutani, K. Conformational changes in the alpha-subunit coupled to binding of the beta 2-subunit of tryptophan synthase from Escherichia coli: crystal structure of the tryptophan synthase alpha-subunit alone (2005), Biochemistry, 44, 1184-1192.
[Wintrode 2005] Wintrode, P.L.; Rojsajjakul, T.; Vadrevu, R.; Matthews, C.R.; Smith, D.L. An obligatory intermediate controls the folding of the alpha-subunit of tryptophan synthase, a TIM barrel protein (2005), J. Mol. Biol., 347, 911-919.
[Wu 2005] Wu, Y.; Vadrevu, R.; Yang, X.; Matthews, C.R. Specific structure appears at the N terminus in the sub-millisecond folding intermediate of the alpha subunit of tryptophan synthase, a TIM barrel protein (2005), J. Mol. Biol., 351, 445-452.
[Jeong 2005] Jeong, M.S.; Jang, S.B. Crystallization and X-ray crystallographic studies of wild-type and mutant tryptophan synthase alpha-subunits from Escherichia coli (2005), Mol. Cells, 19, 219-222.
[Wu 2007] Wu, Y.; Vadrevu, R.; Kathuria, S.; Yang, X.; Matthews, C.R. A tightly packed hydrophobic cluster directs the formation of an off-pathway sub-millisecond folding intermediate in the alpha subunit of tryptophan synthase, a TIM barrel protein (2007), J. Mol. Biol., 366, 1624-1638.
[Vadrevu 2008] Vadrevu, R.; Wu, Y.; Matthews, C.R. NMR analysis of partially folded states and persistent structure in the alpha subunit of tryptophan synthase: implications for the equilibrium folding mechanism of a 29-kDa TIM barrel protein (2008), J. Mol. Biol., 377, 294-306.
[Nishio 2010] Nishio, K.; Ogasahara, K.; Morimoto, Y.; Tsukihara, T.; Lee, S.J.; Yutani, K. Large conformational changes in the Escherichia coli tryptophan synthase beta(2) subunit upon pyridoxal 5-phosphate binding (2010), FEBS J., 277, 2157-2170.
[Zhao 2011] Zhao, G.; Liu, J.; Dong, K.; Zhang, F.; Zhang, H.; Liu, Q.; Jiao, Q. Enzymatic synthesis of L-tryptophan from hair acid hydrolysis industries wastewater with tryptophan synthase (2011), Biores. Technol., 102, 3554-3557.
[Dunn 2012] Dunn, M.F. Allosteric regulation of substrate channeling and catalysis in the tryptophan synthase bienzyme complex (2012), Arch. Biochem. Biophys., 519, 154-166.
[Xu 2013] Xu, L.; Wang, Z.; Mao, P.; Liu, J.; Zhang, H.; Liu, Q.; Jiao, Q.C. Enzymatic synthesis of S-phenyl-L-cysteine from keratin hydrolysis industries wastewater with tryptophan synthase (2013), Biores. Technol., 133, 635-637.
[Murciano-Calles 2016] Murciano-Calles, J.; Romney, D.; Brinkmann-Chen, S.; Buller, A.; Arnold, F. A Panel of TrpB biocatalysts derived from tryptophan synthase through the transfer of mutations that mimic allosteric activation (2016), Angew. Chem. Int. Ed. Engl., 55, 11577-11581 .
[Xu 2017] Xu, L.; Gao, G.; Cao, W.; Zhao, L.; Zhang, X.; Jiao, Q.; Chen, J.; Song, M. Enzymatic synthesis of l-2-methyltryptophan catalyzed by tryptophan synthase in a water/organic solvent biphase system (2017), J. Food Sci. Biotechnol., 36, 547-552 .
[Axe 2015] Axe, J.; ORourke, K.; Kerstetter, N.; Yezdimer, E.; Chan, Y.; Chasin, A.; Boehr, D. Severing of a hydrogen bond disrupts amino acid networks in the catalytically active state of the alpha subunit of tryptophan synthase (2015), Protein Sci., 24, 484-494 .